RHEA:86051: N-methyl-L-alanine + L-kynurenine + 2 ATP = aspkyncin + 2 AMP + 2 diphosphate + 2 H(+)

Left side:
- N-methyl-L-alanine [N-methyl-L-alanine zwitterion]: CHEBI:58175; formula C4H9NO2, charge 0; SMILES C[NH2+][C@@H](C)C(=O)[O-]
- L-kynurenine [L-kynurenine zwitterion]: CHEBI:57959; formula C10H12N2O3, charge 0; SMILES Nc1ccccc1C(=O)C[C@H]([NH3+])C(=O)[O-]
- 2 x ATP [ATP(4−)]: CHEBI:30616; formula C10H12N5O13P3, charge -4; SMILES Nc1ncnc2c1ncn2[C@@H]1O[C@H](COP(=O)([O-])OP(=O)([O-])OP(=O)([O-])[O-])[C@@H](O)[C@H]1O
Right side:
- aspkyncin: CHEBI:235348; formula C14H17N3O3, charge 0; SMILES C[C@H]1C(=O)N[C@@H](CC(=O)c2ccccc2N)C(=O)N1C
- 2 x AMP [adenosine 5'-monophosphate(2−)]: CHEBI:456215; formula C10H12N5O7P, charge -2; SMILES Nc1ncnc2c1ncn2[C@@H]1O[C@H](COP(=O)([O-])[O-])[C@@H](O)[C@H]1O
- 2 x diphosphate [diphosphate(3−)]: CHEBI:33019; formula HO7P2, charge -3; SMILES O=P([O-])([O-])OP(=O)([O-])O
- 2 x H(+) [hydron]: CHEBI:15378; formula H, charge 1; SMILES [H+]
Reaction SMILES (left to right): C[NH2+][C@@H](C)C(=O)[O-].NC1=CC=CC=C1C(=O)C[C@H]([NH3+])C(=O)[O-].NC1=NC=NC2=C1N=CN2[C@@H]1O[C@H](COP(=O)([O-])OP(=O)([O-])OP(=O)([O-])[O-])[C@@H](O)[C@H]1O.NC1=NC=NC2=C1N=CN2[C@@H]1O[C@H](COP(=O)([O-])OP(=O)([O-])OP(=O)([O-])[O-])[C@@H](O)[C@H]1O>>C[C@H]1C(=O)N[C@@H](CC(=O)C2=CC=CC=C2N)C(=O)N1C.NC1=NC=NC2=C1N=CN2[C@@H]1O[C@H](COP(=O)([O-])[O-])[C@@H](O)[C@H]1O.NC1=NC=NC2=C1N=CN2[C@@H]1O[C@H](COP(=O)([O-])[O-])[C@@H](O)[C@H]1O.O=P([O-])([O-])OP(=O)([O-])O.O=P([O-])([O-])OP(=O)([O-])O.[H+].[H+]
Status: approved, chemically balanced.

Enzymes curated in Swiss-Prot (1 proteins, 1 organisms):
- Aspergillus aculeatus (strain ATCC 16872 / CBS 172.66 / WB 5094): aacA, Nonribosomal peptide synthetase aacA (A0A1L9X999; physiological direction left-to-right; experimental; PMID:40137209)

Literature: PMID:40137209
